Putative pyridoxal kinase BUD17 (BUD17, YNR027W, UniProt P53727); also called Bud site selection protein 17

Organism: Saccharomyces cerevisiae S288C
EC: 2.7.1.35
Location: Cytoplasm. Nucleus
General function: Involved in pyridoxal kinase activity
Specific function: Required for synthesis of pyridoxal-5-phosphate from vitamin B6. Important for bud site selection

Pathways:
Vitamin B6 metabolism (ec00750)

Metabolites:
Adenosine triphosphate; Pyridoxal 5'-phosphate; Pyridoxal; ADP

Gene Ontology:
Function: kinase activity; pyridoxal kinase activity; catalytic activity; transferase activity; transferase activity, transferring phosphorus-containing groups
Process: small molecule metabolic process; vitamin metabolic process; water-soluble vitamin metabolic process; vitamin B6 metabolic process; pyridoxine metabolic process; pyridoxine biosynthetic process; metabolic process

References:
PMID 9169873, PMID 17322287, PMID 11452010, PMID 14562095, PMID 14562106